# Ivacaftor Drug Metabolism Action Pathway (SMP0144176)

Organism: Homo sapiens
Category: Metabolite Pathway / Drug Action

## Compounds and other labels in the diagram
Ivacaftor